Isolation of svh-6 RNAi
C. elegans Tensin Promotes Axon Regeneration by Linking the Met-like SVH-2 and Integrin Signaling Pathways. Naoki Hisamoto, et al. J Neurosci. 2019 Jul 17;39(29):5662-5672. PMC6636086, F1

Isolation of svh-6 RNAi. The vhp-1 mutation causes larval arrest because of hyperactivation of the KGB-1 JNK cascade. Downregulation by RNAi of any of the components in the JNK pathway such as a factor that positively regulates the JNK signaling is able to suppress the vhp-1 lethality. Photographs of worms are from previous results (). Scale bar, 100 μm.

Possible Caenorhabditis elegans genes, matched automatically to the figure's text: vhp-1, mlk-1, mek-1, kgb-1
